MNXR114547: reaction in the MetaNetX namespace

Reaction: 1-epi-Valienol 7-phosphate (MNXM163086) = 1-epi-Valienol 1-phosphate (MNXM164035)
Mass and charge balanced.
Compounds:
- 1-epi-Valienol 7-phosphate (MNXM163086; keggC:C21205), C7H13O8P, charge 0, SMILES O=P(O)(O)OCC1=C[C@@H](O)[C@H](O)[C@@H](O)[C@@H]1O
- 1-epi-Valienol 1-phosphate (MNXM164035; keggC:C21209), C7H13O8P, charge 0, SMILES O=P(O)(O)O[C@@H]1C=C(CO)[C@@H](O)[C@H](O)[C@H]1O

The same reaction in each source database:
- KEGG R11249: 1-epi-Valienol 7-phosphate <=> 1-epi-Valienol 1-phosphate
